A schematic underlies the pathway of mitochondrial free radical generation and their enzymatic antioxidant defences
Oxidative Stress: Mechanistic Insights into Inherited Mitochondrial Disorders and Parkinson’s Disease. Mesfer Al Shahrani, et al. J Clin Med. 2017 Nov;6(11):100. PMC5704117, F1

A schematic underlies the pathway of mitochondrial free radical generation and their enzymatic antioxidant defences. The mitochondrial O•¯2 is subsequently converted to H2O2 either by manganese-dependent superoxide dismutase (Mn-SOD) or copper, zinc-dependent superoxide dismutase (Cu, Zn-SOD), and then ultimately reduced to water by glutathione peroxidase (GPx).

Text mining of the figure suggests these Homo sapiens genes: GPX6, GPX2, GPX5, GPX1, GPX3, GPX8, GPX4, GPX7
